# CISD2
Organism: Homo sapiens
Identifier: Q8N5K1
Protein name: CDGSH iron-sulfur domain-containing protein 2

Regulation collected from pathway and interaction resources:
- Signalling regulators without a cited paper, each activates CISD2: DDX41, IFI16 [KEGG]; PRKN [KEGG-MEDICUS]
- HIF1A (Hypoxia-inducible factor 1-alpha) regulates transcription of CISD2 [HTRIdb; PMID 19828020]

Intercellular roles and location: intracellular, transmembrane